Vehicle Emissions (part 1 of 15)
Homo sapiens, Comparative Toxicogenomics Database, MeSH D001335

Vehicle Emissions results in decreased expression of mRNA:
- ACTA1, ANGPTL4, ANKRD1, APTX, ARHGAP26, ARHGAP27P1, ARMC7, ARMCX5, ATG9B, AURKB, B4GALNT2, BAG5, BIRC5, C1QTNF6, C4orf33, C8orf88, CALM2, CALML4, CBX1, CCDC124, CCDC51, CCDC77, CDKN3, CENATAC, CHCHD7, CHEK1, CHI3L2, CHKB-DT, CNN1, COL18A1, COMMD5, CREBZF, CWH43, CXCL11, CYBRD1, DDIT3, DEFB4B, DIABLO, DICER1-AS1, DNAJC10, DPP3, DPYSL2, DTYMK, DXO, EGFL7, ESRP1, ETFDH, ETS1, EVI5L, FAAP20, FBXL9P, FKBP2, FOXJ1, FRMD5, FSD1L, GABBR2, GALK2, GAREM1, GRTP1, GSTT1, H2AC7, HACL1, HCP5, HCST, HILPDA, IFI27, IFI44L, IGFL3, IRAK3, ITPA, JDP2, KAZN, KDM6A, KLC4, KRT8, MAX, MDK, METTL23, MSRB3, MT1F, MYEOV, MYLK, NAA80, NDUFA2, NFIL3, NOXO1, PAF1, PAK4, PHETA1, PHYKPL, PIGX, PNPLA8, PRR5L, RAB18, RAB23, RAB29, RAB5IF, RAD17, RAPGEF3, RBM19, RHNO1, RIC8A, RNF146, RNF19A, RXRB, SENP1, SLC29A1, SLC39A9, SLCO3A1, SMIM1, SNHG29, SOCS2, SP140L, SPATS2L, SRA1, STAG3L1, STAU2, SURF2, TDRP, TEAD4, THAP7, THAP9-AS1, TMEM161A, TNF, TNFSF14, TSPAN4, TWF1, UBE2V1, UBL7, UBN1, UBR5-DT, USP8, VASH1-AS1, VPS29, ZBTB26, TSLIG1, ZCCHC7, ZNF254, ZNF317, ZNF321P, ZNF714, ZNG1E, ZWILCH (PMID 28655636)
- C3, CASP2, CD55, CD81, CEBPB, CX3CL1, FCER1A, IFNGR1, IL6ST, IRF8, ITGB1, MAPK1, MIR125A, MIR140, MIR197, MIR331, MIR34C, MIR423, MIR425, MIR98, MIRLET7D, MIRLET7E, NFATC3, NFKB1, PTGER4, RORC, SMAD5, STAT5B, TLR5, TP53 (PMID 27283384)
- ANGPT2, ATF2, ATF6, BLNK, BRAF, CACNA1A, CD22, CD47, CD58, CPM, DHRS7, FGFR2, FOXP1, GCLC, GNB3, GUCY1B1, IL33R, IL2RB, KAT6B, MAP3K20, MS4A1, PAK2, PPP3CB, PROS1, RAPGEF2, STK25, TLR10 (PMID 17987463)
- CACTIN, CNOT8, CSTB, DAD1, DICER1, FCGR1A, GADD45A, HPSE, HSPA4, KIF20B, MGST2, MPL, PRDX1, PSMA4, PTPRCAP, RABIF, RPS20, RPS27L, RPS28, SPP1, TIMM17A, UTP3 (PMID 15046786)
- ATP5PD, NDUFA1, NDUFC2, NDUFS4, PRDX2, RAC1, UQCRHL (PMID 29078374)
- ABCB11, SLC10A1, SLC22A1, SLC22A7, SLCO1B3, SLCO2B1 (PMID 25803276)
- BCL2, GPX1, SOD1, SOD2 (PMID 26856867)
- CASP3, CYP1A1, HMOX1 (PMID 30738890)
- CBL, CDH1, PLAU (PMID 22369193)
- MAF, TBX21, TXK (PMID 18849615)
- ADCY9, RAPGEF4 (PMID 39118833)
- MUC1, MUC16 (PMID 23722391)
- RELA, VCAM1 (PMID 30081072)
- AHR (PMID 23455502)
- CCNE1 (PMID 23454527)
- CXCL10 (PMID 16890758)
- MIR155 (PMID 28315615)
- MIRLET7G (PMID 30172002)
- NRF1 (PMID 22105178)
- SCGB1A1 (PMID 23567252)
- THBD (PMID 29378354)

Vehicle Emissions results in increased expression of mRNA:
- ACAT2, AGAP3, AIG1, ALDH3A1, ANXA7, BORCS8, C1orf122, C1orf54, CAB39, CCDC25, CCDC90B, CCNJ, CDC14B, CLCA4, COQ6, CXCL13, CYP4F12, CYTOR, DESI2, DNAAF11, DNAJC19, DNAJC7, EIF6, ENOX2, ERICH5, EXOSC2, FAM110A, GALNT14, GMNN, GNPDA2, GPX8, GTPBP8, HAUS4, HDHD3, HSD17B4, IFT122, IFT27, IFTAP, ITGA2, ITPRID2, JADE3, KAT7, LASP1, LINC00680, LINC01816, LY6K, LYPLAL1, LYSMD2, MAN2C1, MIS12, MPG, MT1A, NBL1, NLRP2, NPEPL1, PANX2, PAXIP1-AS2, PCDHA4, PIGA, POLR2F, PRKAR1B, PRMT9, RAB17, RAB37, RAP1B, RNF214, SBSN, SCAF8, SCNN1A, SCNN1D, SEPTIN5, SETD7, SLC35A1, SLC50A1, SLIRP, SMAP2, SNRPD2, SPAST, SRP19, SSR1, TMEM25, TMEM278, TMEM98, TNIP1, TOM1L2, TRAPPC3, TRAPPC9, TRMT10B, TSEN15, TSFM, TXLNGY, UBE2F, VCF2, VIPR1, WDCP, ZNF221, ZNF23, ZNF337-AS1, ZNF484, ZNF529-AS1 (PMID 28655636)
- CD24, CD8A, CIITA, GZMA, HFE, HLA-A, HLA-C, HLA-DRB1, HLA-DRB3, IKBKB, IKZF3, IRAK3, IRF7, LTBR, MIR21, MIR22, MIR223, MIR29A, MIR29C, MIR30D, MIR30E, MIR340, MIR4454, MIR551B, PML, SLAMF7, STAT4, STAT6, XBP1 (PMID 27283384)
- ACVR1B, BAX, CCR5, CD74, CSF2RA, DUSP1, FGF13, FOS, GSTM4, HDAC7, HMOX1, HSPA1L, ICOSLG, MRAS, NMNAT1, PDGFRA, PPARA, PRDX1, QPRT, RASGRP2, SIGLEC1, SRF, TNFAIP6, TOLLIP, VEGFA (PMID 17987463)
- ATF3, COPE, CYP1B1, DNAJB5, EFTUD2, FCN3, FSD1, IER3, IL1B, MARCKSL1, MBD3, NMI, NT5DC2, PABPC4, PHLDA2, PRMT1, PSMD8, SLC35C1, SNRPB, THBD, TIPARP, TMEM130, TNFRSF1B (PMID 15046786)
- ADRB2, AKAP1, GPX1, HIF1A, PTGER4, SOD2, TXN (PMID 39118833)
- F2R, NOS2, NOS3, UBR1, UBR2, USP10 (PMID 22369193)
- IFNG, IL2, IL4, IL5, IL6, TNF (PMID 10075860)
- CMTM1, CNTF, DNMT1, DNMT3A, TET1 (PMID 30090644)
- ATG5, MAP1LC3B, NFE2L2, SQSTM1 (PMID 32111854)
- CCL2, F3, OSGIN1 (PMID 20307321)
- COX18, RAC1, SH3GLB1 (PMID 29078374)
- HMOX2, MT1B, MT2A (PMID 30081072)
- IL1A, MMP2, MMP9 (PMID 24982919)
- ABCC3, ABCG2 (PMID 25803276)
- AHR, CYP1A2 (PMID 35093429)
- CDKN1B, TP53 (PMID 23454527)
- CEBPB, CRP (PMID 16263508)
- DDIT3, PPP1R15A (PMID 27190060)
- GADD45A, TSC22D3 (PMID 18849615)
- HBEGF, MUC5AC (PMID 18684396)
- JAG1, TNFSF4 (PMID 20974985)
- MMP1, NOX4 (PMID 17449795)
- MUC1, MUC16 (PMID 23722391)
- SLC3A2, SLC7A5 (PMID 26621329)
- UBQLN1, UBQLN2 (PMID 28315615)
- CASP3 (PMID 26856867)
- CCL11 (PMID 12576300)
- CDKN1A (PMID 19329556)
- CSF2 (PMID 10645887)
- CXCL8 (PMID 10202011)
- CYP1A1 (PMID 10872632)
- GSR (PMID 27670152)
- ICAM1 (PMID 10792388)
- IGHE (PMID 9070347)
- IL10 (PMID 18406506)
- IL13 (PMID 28669936)
- MIR144 (PMID 23584289)
- MIR375 (PMID 23455502)
- MUC4 (PMID 28049186)
- NQO1 (PMID 12730081)
- PTGS2 (PMID 14966191)
- SFTPA1 (PMID 23567252)
- TGFA (PMID 24555532)
- TGFB1 (PMID 10696066)
- TSLP (PMID 18049884)
- VCAM1 (PMID 22313677)

Vehicle Emissions affects the expression of mRNA:
- ADM, ADRM1, AKAP17A, AKR1C3, ATF4, ATP2A2, B4GALT5, BAG3, BCAP31, BCL2L13, BCL6, BNIP3, C5orf15, CASP4, CCN1, CCT2, CCT7, CD2BP2, CD44, CDKN1A, CEBPB, CLU, COL4A1, CSRNP1, CTSB, CWC27, CXCL1, CXCL8, CYP51A1, DAGLB, DAP3, DAPK3, DCTN6, DDIT3, DEDD2, DFFA, DLC1, DNAJA1, DNAJA2, DNAJA4, DNAJB1, DNAJB11, DNAJB2, DNAJB4, DNAJB9, DNAJC7, DUSP1, ERBIN, ERP29, ERP44, FAF1, FCGRT, FERMT2, FKBP4, FLRT2, FN1, FTH1, GADD45A, GADD45B, GNE, HERPUD1, HLA-C, HMOX1, HPSE, HSP90AA1, HSP90AB1, HSPA1A, HSPA1B, HSPA4L, HSPA8, HSPB1, HSPD1, HSPE1, IER3, IFITM3, IL11, INHBA, ITGB3BP, LAMA5, LOXL2, LTA4H, LY96, MFGE8, MGST1, MICA, MICB, MIF, MKLN1, NDUFA13, NFIL3, NFKB1, NFKBIZ, NQO1, OSBP, PCDH1, PDLIM1, PFDN6, PMAIP1, PPP1R15A, PSMB2, PSMB3, PSMB4, PSMB6, PSMB7, PSMD14, PTGR1, PXDN, RAC1, RHOA, RND3, RTN4, SELENOS, SH3GLB1, SIL1, SIRPA, SOD1, SPHK1, SQSTM1, TAX1BP1, TCP1, TNFRSF10B, TP53BP2, TPP1, TPST1, TRIB3, TSC22D3, TSG101, UBAP1, UBE2L3, UBR4, ULBP2, UPF2, USP1, USP14, USP22, USPL1, XBP1, YARS1 (PMID 17655762)
- CASP7, CYP1A1, CYP1B1, FAS, GSTA4, ICAM1, IL6, NFE2L2, PTGS2, SELE (PMID 30081072)
- MIR21, MIR215, MIR30E (PMID 23584289)
- HEXIM2, HSD11B1L (PMID 28655636)
- VCAM1 (PMID 20307321)

Vehicle Emissions results in decreased methylation of gene:
- ADAMTS15, ADAMTS18, AGK, AHSP, AKAP5, AMHR2, ANKRD55, APOL3, ARL4A, ASB3, ASXL1, ATP8A2, BCL10, CARHSP1, CASP7, CCR6, CDH23, CENPM, CISH, CLCN7, D2HGDH, DCLK1, DEFB129, DEFB136, ETNPPL, FCRL3, FCRLA, GC, GJA10, GLI3, HCG27, HCN1, HDAC9, HMBOX1, IRX1, KHDRBS2, KLHL29, LHCGR, LINGO4, LPAR5, LRAT, LRRC8D, LRRFIP2, LRRIQ4, MIIP, MIR3148, MIR4251, MPPED1, MRPS33, MUC21, MYBPC1, MYLK, NAV2, NEFL, OR9Q1, PECR, PHTF2, PMEPA1, PRELID3B, PVT1, QTMAN, RASGRP4, RBPJ, RCC1, SERPINA3, SGMS1, SLC7A7, ST3GAL2, STK17B, TACC2, TAFA2, TFR2, THBS1, TMPRSS3, TNFAIP8, TSC22D1, UNCX, USP12, WIPF1, ZBED2, ZBTB17, ZNF121 (PMID 25487561)
- CMTM1 (PMID 30090644)

Vehicle Emissions results in increased expression of protein:
- ANXA6, ATF4, CCT6A, DDX39B, DNAJC7, EEF2, EIF5, IL6, LMNA, LMNB2, PHGDH, PRPF4, RUVBL2, UGDH (PMID 17922515)
- ACTB, ATP5F1A, ETFB, H2AC11, HNRNPA2B1, NME1, PPIB (PMID 18495319)
- CD40, CD80, CD83, CD86, MRC1 (PMID 17630318)
- CCL3, CCL5, CCL7, RNASE3 (PMID 11027454)
- MIF, NFKB1, PLAUR, PTX3 (PMID 27295300)
- MMP2, SLC3A2, SLC7A5 (PMID 26621329)
- NBR1, SNCA, SQSTM1 (PMID 25498254)
- CCL18, IL13 (PMID 16890758)
- CXCL2, MMP1 (PMID 18684396)
- NOX4, TNF (PMID 24224404)
- SERPINE1, VWF (PMID 29378354)
- UBQLN1, UBQLN2 (PMID 28315615)
- ABCG2 (PMID 25803276)
- CCL11 (PMID 12576300)
- CDKN1A (PMID 19329556)
- CRP (PMID 16263508)
- CSF2 (PMID 11306435)
- CXCL8 (PMID 10673199)
- CYP1A1 (PMID 10872632)
- CYP1A2 (PMID 20435083)
- HMOX1 (PMID 17655762)
- ICAM1 (PMID 10792388)
- IGHE (PMID 9070347)
- IL10 (PMID 28669936)
- IL1B (PMID 11737050)
- IL4 (PMID 8765825)
- MME (PMID 21877416)
- MUC4 (PMID 28049186)
- MUC5AC (PMID 22209256)
- NFE2L2 (PMID 28400208)
- OLR1 (PMID 21493736)
- PTGS2 (PMID 17395887)
- VCAM1 (PMID 21842833)

Vehicle Emissions results in increased methylation of gene:
- BCL2, DLD, DNAH1, FOXK1, GEN1, HDAC4, HMGN2, HOTTIP, KRTCAP3, LIMCH1, LIMD1, LMBRD1, LONRF1, LOX, MARK2, MIR4269, MIR4499, MPO, OR2L13, OXT, PRDM1, REST, RGS12, RGS17, RPS27A, RYBP, SERPINF1, SH3TC1, SLC2A1, SLC44A2, STARD13, TMEM141, TNR, TTYH3, VEPH1, XAF1, ZBTB38, ZDHHC1 (PMID 25487561)
- C5orf63, PSMB2, UNC45A (PMID 33859829)

Vehicle Emissions results in decreased expression of protein:
- CCL11, CCL2, CCL3, CCL4, CCL5, CSF2, IL15, IL17A, IL1RN, IL4, VEGFA (PMID 28189646)
- CD86, H3-3A, IRX5, JUND, PGAM1, PIM1, TMEM150C, VPS18 (PMID 19900534)
- IFNG, IL2, IL2RA (PMID 25498254)
- ACTB, VDAC2 (PMID 18495319)
- CTTN, DYNC1I2 (PMID 17922515)
- TLR2, TLR4 (PMID 17630318)
- CXCL10 (PMID 16890758)
- HMOX1 (PMID 25983017)
- SCGB1A1 (PMID 29186624)
- TJP1 (PMID 20576493)

Vehicle Emissions analog results in increased expression of mRNA:
- ATF4, CCL2, ICAM1, VCAM1 (PMID 25620054)
- CRP, IL6, PTGS2 (PMID 16263508)
- CCL5, CXCL8 (PMID 10359894)
- CYP1A1, CYP1B1 (PMID 12396873)
- HRH1 (PMID 10051702)
- NQO1 (PMID 12730081)
- TNF (PMID 10919993)

Vehicle Emissions results in increased secretion of protein:
- CCL5, CXCL10, MMP1 (PMID 21245013)
- IL18, TNF, VEGFA (PMID 17630318)
- AR, TGFA (PMID 24555532)
- CSF2 (PMID 10645887)
- CXCL8 (PMID 10696066)
- IL1B (PMID 18406506)
- IL6 (PMID 21162728)
- TSLP (PMID 18049884)

Vehicle Emissions results in decreased activity of protein:
- ABCC2, SLCO1B1, SLCO1B3, SLCO2B1 (PMID 25803276)
- MAPK1, MAPK3 (PMID 24709138)
- CAT (PMID 24113306)
- CFTR (PMID 34601066)
- GSR (PMID 23542817)

Vehicle Emissions analog results in increased expression of protein:
- CSF2, CXCL8 (PMID 16905640)
- CYP1A1, CYP1B1 (PMID 12396873)
- CDKN1A (PMID 25500124)
- CRP (PMID 16263508)
- HMOX1 (PMID 16890772)
- NFE2L2 (PMID 15322212)
- NQO1 (PMID 16920990)

Vehicle Emissions results in increased phosphorylation of protein:
- MAPK1, MAPK3 (PMID 10645887)
- MAPK8, MAPK9 (PMID 23900936)
- NFKBIA, RELA (PMID 21162728)
- AKT1 (PMID 16298680)
- EGFR (PMID 17028263)

Vehicle Emissions results in increased expression of:
- CXCL1, CXCL8, IL13 (PMID 19914270)
- ARTN (PMID 27869817)
- CYP1A1 (PMID 11694458)
- IL6 (PMID 24709138)
- SELP (PMID 14738208)

Vehicle Emissions results in increased activity of protein:
- NFKB1, RELA (PMID 12576300)
- CASP3 (PMID 17680010)
- HSF1 (PMID 34170685)
- NFE2L2 (PMID 23291319)
- TRPA1 (PMID 29658714)

Vehicle Emissions analog results in increased secretion of protein:
- CCL5, CXCL8 (PMID 10359894)
- CSF2 (PMID 10645887)
- PDGFB (PMID 25896968)
- TNF (PMID 10919993)

Vehicle Emissions affects the localization of protein:
- CDH5 (PMID 20887764)
- HSF1 (PMID 17922515)
- NFE2L2 (PMID 12730081)
- OCLN (PMID 21122029)
- RELA (PMID 16076765)

Vehicle Emissions affects the expression of protein:
- CSF3, CXCL10, IFNG, IL6, TNF (PMID 28189646)

Vehicle Emissions results in decreased secretion of protein:
- CCL4, IL1B, IL6 (PMID 30090380)
- CXCL8 (PMID 23454527)

Vehicle Emissions analog results in increased phosphorylation of protein:
- CHEK1, CHEK2 (PMID 25500124)
- AKT1 (PMID 16399790)

Vehicle Emissions results in decreased methylation of promoter:
- CDKN2A, MGMT, RASSF1 (PMID 26410583)

Vehicle Emissions affects the methylation of gene:
- GSTP1, MIR21 (PMID 25487561)
- CNTF (PMID 30090644)

Vehicle Emissions analog results in increased activity of protein:
- AHR (PMID 18180859)
- TRPA1 (PMID 23541125)

Vehicle Emissions analog results in decreased expression of mRNA:
- CCL2 (PMID 10359894)
- CXCL10 (PMID 12023397)

Vehicle Emissions results in increased degradation of protein:
- HDAC1 (PMID 17395887)
- NFKBIA (PMID 22313677)

Vehicle Emissions results in increased localization of protein modified form:
- MAPK1, MAPK3 (PMID 21245013)

Vehicle Emissions analog results in decreased secretion of protein:
- CCL2 (PMID 10359894)

Vehicle Emissions analog results in decreased expression of protein:
- CXCL10 (PMID 12023397)

Vehicle Emissions results in increased secretion of protein alternative form:
- GP1BA (PMID 22542759)

Vehicle Emissions affects the expression of mRNA alternative form:
- IGHE (PMID 9070347)

Vehicle Emissions results in increased expression of mRNA alternative form:
- IL33 (PMID 31093659)

Vehicle Emissions results in increased expression of protein alternative form:
- IL33 (PMID 31093659)

Vehicle Emissions affects the secretion of protein:
- IL6 (PMID 17630318)

Vehicle Emissions results in increased lipidation of protein:
- MAP1LC3B (PMID 32111854)

Vehicle Emissions analog results in increased expression of:
- MYC (PMID 9801190)

Vehicle Emissions analog affects the localization of protein:
- NFE2L2 (PMID 12730081)

Vehicle Emissions results in increased expression of protein modified form:
- PLCB3 (PMID 21245013)

Vehicle Emissions results in increased expression of protein mutant form:
- SFTPA2 (PMID 19181744)

Interactions in context:
- [Vehicle Emissions results in increased abundance of Particulate Matter] which results in decreased expression of AAGAB mRNA (PMID 36877189)
- [Vehicle Emissions results in increased abundance of Particulate Matter] which results in decreased expression of AATF mRNA (PMID 36877189)
- [Vehicle Emissions results in increased abundance of Particulate Matter] which affects the expression of ABAT mRNA (PMID 36877189)
- [Vehicle Emissions results in increased abundance of Particulate Matter] which results in increased expression of ABCB6 mRNA (PMID 36877189)
- [Vehicle Emissions results in increased abundance of Particulate Matter] which results in decreased expression of ABCB9 mRNA (PMID 36877189)
- [Vehicle Emissions results in increased abundance of Particulate Matter] which results in increased expression of ABCC3 mRNA (PMID 38156290)
- [Vehicle Emissions results in increased abundance of Particulate Matter] which results in decreased expression of ABCC5 mRNA (PMID 36877189)
- [Vehicle Emissions results in increased abundance of Particulate Matter] which results in increased expression of ABHD12 mRNA (PMID 36877189)
- [Vehicle Emissions results in increased abundance of Particulate Matter] which results in decreased expression of ABHD17A mRNA (PMID 36877189)
- [Vehicle Emissions results in increased abundance of Particulate Matter] which affects the expression of ABL2 mRNA (PMID 36877189)
- [Vehicle Emissions results in increased abundance of Particulate Matter] which results in increased expression of ABLIM3 mRNA (PMID 36877189)
- [Vehicle Emissions results in increased abundance of Particulate Matter] which results in decreased expression of ACACA mRNA (PMID 36877189)
- [Vehicle Emissions results in increased abundance of Particulate Matter] inhibits the reaction [Oleic Acid results in increased expression of ACAD9 mRNA] (PMID 31340670)
- 2-methyl-2H-pyrazole-3-carboxylic acid (2-methyl-4-o-tolylazophenyl)amide inhibits the reaction [Vehicle Emissions results in increased expression of ACAT2 mRNA] (PMID 28655636)
- [Vehicle Emissions results in increased abundance of Particulate Matter] which results in decreased expression of ACBD5 mRNA (PMID 36877189)
- [Vehicle Emissions results in increased abundance of Particulate Matter] which results in increased expression of ACIN1 mRNA (PMID 36877189)
- [Vehicle Emissions results in increased abundance of Particulate Matter] which results in decreased expression of ACKR1 mRNA (PMID 38156290)
- [Allergens co-treated with Vehicle Emissions] results in increased expression of ACKR2 mRNA (PMID 27283384)
- [[Vehicle Emissions results in increased abundance of Particulate Matter] which co-treated with Oleic Acid] results in decreased expression of ACLY mRNA (PMID 31340670)
- [Vehicle Emissions results in increased abundance of Particulate Matter] which results in decreased expression of ACLY mRNA (PMID 31340670)
- [Vehicle Emissions results in increased abundance of Particulate Matter] which results in increased expression of ACO2 mRNA (PMID 36877189)
- [Vehicle Emissions results in increased abundance of Particulate Matter] which results in increased expression of ACOT9 mRNA (PMID 36877189)
- [Air Pollutants, Occupational results in increased abundance of Vehicle Emissions] which results in increased expression of ACP1 mRNA (PMID 27809917)
- [[Vehicle Emissions results in increased abundance of Particulate Matter] which co-treated with Allergens] results in increased expression of ACP3 mRNA (PMID 38851342)
- [Vehicle Emissions results in increased abundance of Particulate Matter] which results in increased expression of ACSF3 mRNA (PMID 36877189)
- 2-methyl-2H-pyrazole-3-carboxylic acid (2-methyl-4-o-tolylazophenyl)amide inhibits the reaction [Vehicle Emissions results in decreased expression of ACTA1 mRNA] (PMID 28655636)
- [Vehicle Emissions results in increased abundance of Particulate Matter] which results in decreased expression of ACVR1 mRNA (PMID 36877189)
- [Vehicle Emissions results in increased abundance of Particulate Matter] which results in decreased expression of ADAM15 mRNA (PMID 36877189)
- [[Vehicle Emissions results in increased abundance of Air Pollutants] which results in increased abundance of Nitrogen Dioxide] which affects the methylation of ADGRA1 gene (PMID 38573328)
- [Vehicle Emissions results in increased abundance of Particulate Matter] which affects the expression of ADGRG1 mRNA (PMID 36877189)
- [[Vehicle Emissions results in increased abundance of Air Pollutants] which results in increased abundance of Particulate Matter] which results in increased expression of ADIPOR1 mRNA (PMID 29980036)
- oxidized-L-alpha-1-palmitoyl-2-arachidonoyl-sn-glycero-3-phosphorylcholine promotes the reaction [Vehicle Emissions affects the expression of ADM mRNA] (PMID 17655762)
- Vehicle Emissions promotes the reaction [oxidized-L-alpha-1-palmitoyl-2-arachidonoyl-sn-glycero-3-phosphorylcholine affects the expression of ADM mRNA] (PMID 17655762)
- [Vehicle Emissions results in increased abundance of Particulate Matter] which results in increased expression of ADM mRNA (PMID 36877189)
- [Vehicle Emissions results in increased abundance of Particulate Matter] which results in increased expression of ADNP mRNA (PMID 36877189)
- oxidized-L-alpha-1-palmitoyl-2-arachidonoyl-sn-glycero-3-phosphorylcholine promotes the reaction [Vehicle Emissions affects the expression of ADRM1 mRNA] (PMID 17655762)
- Vehicle Emissions promotes the reaction [oxidized-L-alpha-1-palmitoyl-2-arachidonoyl-sn-glycero-3-phosphorylcholine affects the expression of ADRM1 mRNA] (PMID 17655762)
- [Vehicle Emissions results in increased abundance of Particulate Matter] which affects the expression of AFTPH mRNA (PMID 36877189)
- 2-methyl-2H-pyrazole-3-carboxylic acid (2-methyl-4-o-tolylazophenyl)amide inhibits the reaction [Vehicle Emissions results in increased expression of AGAP3 mRNA] (PMID 28655636)
- [Vehicle Emissions results in increased abundance of Particulate Matter] which results in decreased expression of AGL mRNA (PMID 36877189)
- AGO1 gene SNP affects the susceptibility to Vehicle Emissions (PMID 26724585)
- [Vehicle Emissions results in increased abundance of Particulate Matter] which results in decreased expression of AGPAT3 mRNA (PMID 36877189)
- [Vehicle Emissions results in increased abundance of Particulate Matter] which affects the expression of AGTPBP1 mRNA (PMID 36877189)
- AGTR1 gene SNP affects the susceptibility to [Vehicle Emissions results in increased abundance of Particulate Matter] (PMID 26599707)
- Acetylcysteine inhibits the reaction [[Vehicle Emissions results in increased abundance of Particulate Matter] which results in increased expression of and affects the localization of AHR protein] (PMID 31551408)
- AHR mRNA promotes the reaction [Vehicle Emissions results in increased expression of ARTN] (PMID 27869817)
- AHR mRNA promotes the reaction [Vehicle Emissions results in increased expression of CYP1A1] (PMID 27869817)
- AHR mutant form inhibits the reaction [Vehicle Emissions analog results in increased secretion of PDGFB protein] (PMID 25896968)
- AHR protein affects the reaction [[Vehicle Emissions results in increased abundance of Particulate Matter] which results in increased activity of GLB1 protein] (PMID 31551408)
- AHR protein promotes the reaction [Vehicle Emissions results in increased expression of CYP1A1 mRNA] (PMID 26160521, 26621329)
- AHR protein promotes the reaction [Vehicle Emissions results in increased expression of SLC3A2 mRNA] (PMID 26621329)
- AHR protein promotes the reaction [Vehicle Emissions results in increased expression of SLC7A5 mRNA] (PMID 26621329)
- [Allergens co-treated with Vehicle Emissions] results in decreased expression of AHR mRNA (PMID 27283384)
- MIR375 mutant form inhibits the reaction [Vehicle Emissions results in decreased expression of AHR mRNA] (PMID 23455502)
- [Vehicle Emissions results in increased abundance of Particulate Matter] which results in increased expression of and affects the localization of AHR protein (PMID 31551408)
- 2-methyl-2H-pyrazole-3-carboxylic acid (2-methyl-4-o-tolylazophenyl)amide inhibits the reaction [Vehicle Emissions results in increased expression of AIG1 mRNA] (PMID 28655636)
- [Vehicle Emissions results in increased abundance of Particulate Matter] which results in increased expression of AIG1 mRNA (PMID 36877189)
- [Vehicle Emissions results in increased abundance of Particulate Matter] which results in increased expression of AIMP1 mRNA (PMID 36877189)
- [Vehicle Emissions results in increased abundance of Particulate Matter] which results in decreased expression of AK1 mRNA (PMID 36877189)
- [[Vehicle Emissions results in increased abundance of Air Pollutants] which results in increased abundance of Particulate Matter] which results in increased expression of AK3 mRNA (PMID 29980036)
- [Vehicle Emissions results in increased abundance of Particulate Matter] which results in increased expression of AKAP1 mRNA (PMID 36877189)
- oxidized-L-alpha-1-palmitoyl-2-arachidonoyl-sn-glycero-3-phosphorylcholine promotes the reaction [Vehicle Emissions affects the expression of AKAP17A mRNA] (PMID 17655762)
- Vehicle Emissions promotes the reaction [oxidized-L-alpha-1-palmitoyl-2-arachidonoyl-sn-glycero-3-phosphorylcholine affects the expression of AKAP17A mRNA] (PMID 17655762)
- [Vehicle Emissions results in increased abundance of Particulate Matter] which results in increased expression of AKAP9 mRNA (PMID 36877189)
- [Vehicle Emissions results in increased abundance of Particulate Matter] which results in increased expression of AKNA mRNA (PMID 36877189)
- [Vehicle Emissions co-treated with Benzo(a)pyrene] results in increased expression of AKR1C1 mRNA (PMID 17612574)
- [Vehicle Emissions co-treated with dibenzo(a,l)pyrene] results in increased expression of AKR1C1 mRNA (PMID 17612574)
- [Vehicle Emissions co-treated with Benzo(a)pyrene] results in increased expression of AKR1C2 mRNA (PMID 17612574)
- [Vehicle Emissions co-treated with dibenzo(a,l)pyrene] results in increased expression of AKR1C2 mRNA (PMID 17612574)
- [Vehicle Emissions results in increased abundance of Particulate Matter] which results in increased expression of AKR1C2 mRNA (PMID 38156290)
- oxidized-L-alpha-1-palmitoyl-2-arachidonoyl-sn-glycero-3-phosphorylcholine promotes the reaction [Vehicle Emissions affects the expression of AKR1C3 mRNA] (PMID 17655762)
- [Vehicle Emissions co-treated with Benzo(a)pyrene] results in increased expression of AKR1C3 mRNA (PMID 17612574)
- [Vehicle Emissions co-treated with dibenzo(a,l)pyrene] results in increased expression of AKR1C3 mRNA (PMID 17612574)
- Vehicle Emissions promotes the reaction [oxidized-L-alpha-1-palmitoyl-2-arachidonoyl-sn-glycero-3-phosphorylcholine affects the expression of AKR1C3 mRNA] (PMID 17655762)
- [Vehicle Emissions results in increased abundance of Particulate Matter] which results in increased expression of AKR1C3 mRNA (PMID 38156290)
- 2-(4-morpholinyl)-8-phenyl-4H-1-benzopyran-4-one inhibits the reaction [Vehicle Emissions results in increased phosphorylation of AKT1 protein] (PMID 27295300)
- Acetylcysteine inhibits the reaction [Vehicle Emissions results in increased phosphorylation of AKT1 protein] (PMID 22867088)
- GSTM1 mutant form promotes the reaction [Vehicle Emissions results in increased phosphorylation of AKT1 protein] (PMID 22867088)
- TXN protein promotes the reaction [Vehicle Emissions results in increased phosphorylation of AKT1 protein] (PMID 16298680)
- [Vehicle Emissions results in increased abundance of Particulate Matter] which affects the expression of AKT3 mRNA (PMID 36877189)
- [Vehicle Emissions co-treated with ALB protein] results in increased expression of IL6 protein (PMID 24161433)
- [[Vehicle Emissions results in decreased abundance of Particulate Matter] which co-treated with Allergens] results in decreased expression of ALB mRNA (PMID 38851342)
- [[Vehicle Emissions results in decreased abundance of Particulate Matter] which co-treated with Allergens] results in increased expression of ALB mRNA (PMID 38851342)
- [Vehicle Emissions results in increased abundance of Air Pollutants] which results in decreased abundance of ALB protein (PMID 38136241)
- [Vehicle Emissions results in increased abundance of Particulate Matter] which results in decreased expression of ALDH16A1 mRNA (PMID 36877189)
- [Vehicle Emissions results in increased abundance of Particulate Matter] which results in increased expression of ALDH1A3 mRNA (PMID 38156290)
- 2-methyl-2H-pyrazole-3-carboxylic acid (2-methyl-4-o-tolylazophenyl)amide inhibits the reaction [Vehicle Emissions results in increased expression of ALDH3A1 mRNA] (PMID 28655636)
- [Vehicle Emissions results in increased abundance of Particulate Matter] which results in decreased expression of ALDH3A1 mRNA (PMID 36877189)
- [Vehicle Emissions results in increased abundance of Particulate Matter] which results in increased expression of ALDH3A1 mRNA (PMID 38156290)
- [Vehicle Emissions results in increased abundance of Particulate Matter] which results in decreased expression of ALDH3A2 mRNA (PMID 36877189)
- [Vehicle Emissions results in increased abundance of Particulate Matter] which affects the expression of ALDH7A1 mRNA (PMID 36877189)
- [Vehicle Emissions results in increased abundance of Particulate Matter] which results in decreased expression of ALG5 mRNA (PMID 36877189)
- [Vehicle Emissions results in increased abundance of Particulate Matter] which results in increased expression of ALG9 mRNA (PMID 36877189)
- [Vehicle Emissions results in increased abundance of Particulate Matter] which results in increased expression of AMMECR1L mRNA (PMID 36877189)
- [Vehicle Emissions results in increased abundance of Particulate Matter] which results in increased expression of AMZ2 mRNA (PMID 36877189)
- [Vehicle Emissions results in increased abundance of Particulate Matter] which results in decreased expression of ANAPC11 mRNA (PMID 36877189)
- [Vehicle Emissions results in increased abundance of Particulate Matter] which results in increased expression of ANGPT2 mRNA (PMID 36877189)
- 2-methyl-2H-pyrazole-3-carboxylic acid (2-methyl-4-o-tolylazophenyl)amide inhibits the reaction [Vehicle Emissions results in decreased expression of ANGPTL4 mRNA] (PMID 28655636)
- 2-methyl-2H-pyrazole-3-carboxylic acid (2-methyl-4-o-tolylazophenyl)amide inhibits the reaction [Vehicle Emissions results in decreased expression of ANKRD1 mRNA] (PMID 28655636)
- [Vehicle Emissions results in increased abundance of Particulate Matter] which results in decreased expression of ANKRD1 mRNA (PMID 38156290)
- [Vehicle Emissions results in increased abundance of Particulate Matter] which results in increased expression of ANKRD26 mRNA (PMID 36877189)
- [Vehicle Emissions results in increased abundance of Particulate Matter] which results in increased expression of ANKRD35 mRNA (PMID 36877189)
- [Vehicle Emissions results in increased abundance of Particulate Matter] which results in increased expression of ANKRD36 mRNA (PMID 36877189)
- [Vehicle Emissions results in increased abundance of Particulate Matter] which results in decreased expression of ANKZF1 mRNA (PMID 36877189)
- [Vehicle Emissions results in increased abundance of Particulate Matter] which results in increased expression of ANO6 mRNA (PMID 36877189)
- [Vehicle Emissions results in increased abundance of Particulate Matter] which results in decreased expression of ANO8 mRNA (PMID 36877189)
- [Vehicle Emissions results in increased abundance of Particulate Matter] which affects the expression of ANP32E mRNA (PMID 36877189)
- 2-methyl-2H-pyrazole-3-carboxylic acid (2-methyl-4-o-tolylazophenyl)amide inhibits the reaction [Vehicle Emissions results in increased expression of ANXA7 mRNA] (PMID 28655636)
- [Vehicle Emissions results in increased abundance of Particulate Matter] which results in increased expression of AP1M2 mRNA (PMID 36877189)
- [Vehicle Emissions results in increased abundance of Particulate Matter] which results in decreased expression of AP2M1 mRNA (PMID 36877189)
- [Air Pollutants, Occupational results in increased abundance of Vehicle Emissions] which results in increased expression of APLP2 mRNA (PMID 27809917)
- [Vehicle Emissions results in increased abundance of Particulate Matter] which results in increased expression of APLP2 mRNA (PMID 36877189)
